ATG5-ATG12 involvement in FMDV-induced type IIFN signal pathway
Foot-and-mouth disease virus infection suppresses autophagy and NF-кB antiviral responses via degradation of ATG5-ATG12 by 3Cpro. Xuxu Fan, et al. Cell Death Dis. 2017 Jan;8(1):e2561. PMC5386389, Figure 8

Model of ATG5-ATG12 involvement in FMDV-induced type IIFN signal pathway. FMDV infection rapidly induces autophagy. Subsequently, the autophagy is probably suppressed via degradation of ATG5 and ATG12 via FMDV 3Cpro. Replenishment of ATG5-ATG12 conjugate promotes the phosphorylation of IKKα/β, phosphorylation and degradation of IκBα, subsequently promoting the nuclear translocation of p65. Meanwhile, ATG5-ATG12 increases the IRF3 activity through stabilizing TRAF3 and increasing the phosphorylation of TBK1 and IRF3. Moreover, ATG5-ATG12 also can block the FMDV-trigged PKR reduction, resulting in increased p-IkB and the subsequent activation of NF-κB. Then the activation of NF-κB and IRF upregulates the transcription of kB-dependent genes and type I IFN

Possible Homo sapiens genes, matched automatically to the figure's text: ATG12, ATG5, TRAF3, TBK1, IRF3
